Pathway figure: miR-155-5p and miR-200a-3p greatly influence TLR4 signaling pathways
Paper: Dysregulation of miR-155-5p and miR-200-3p and the Anti-Non-Bilayer Phospholipid Arrangement Antibodies Favor the Development of Lupus in Three Novel Murine Lupus Models. Luz Ángela Zárate-Neira, et al. J Immunol Res. 2017;2017:8751642. PMC5733947, F4
Possible Homo sapiens genes, matched automatically to the figure's text: MYD88, TRAF3, TRAF6, TBK1, IKBKE, EP300, SMAD2, IKBKG, SPI1, NFKB1, MAP3K8, MAP2K1, KIF20A, EED, MAP2K2, MAPK3, HSD17B11, EZH2, JUN, RELA, CDK6, IRF3, FOS, IFNA1, IFNA2, IL1B, IKBKB, TAB2, IRAK4, TIRAP, TICAM2

Caption: miR-155-5p and miR-200a-3p greatly influence TLR4 signaling pathways. miR-155-5p and miR-200a-3p targets were obtained and analyzed using the database of the Cancer miRNA Regulatory Network [] along with Cytoscape v3.4.0 []. The overall effect of miR-155-5p downregulation and miR-200a-3p upregulation is an increased transcription of INFA1 and INFA2. Here, the two canonical signaling pathways triggered by TLR4 activation are shown, one through MYD-88 (with the final production of NFκB and AP-1 transcription factors) and the other through TICAMs (and production of IRF-3 transcription factor). A close analysis reveals that miR-200a-3p inhibits the production of AP-1 from MYD88, downregulating that pathway, while miR-155-5p is positively affecting interferon expression by activating a series of transcription factors. Red boxes indicate our previously described findings [], and dotted rectangles highlight the transcription factors directly targeted by these miRNA and directly related to interferon gene expression.
